Pathway figure: Regulation of Endoplasmic Reticulum Stress in Cancer: Special Focuses on Luteolin Patents
Paper: The Regulation of Endoplasmic Reticulum Stress in Cancer: Special Focuses on Luteolin Patents. Roohi Mohi-ud-din, et al. Molecules. 2022 Apr;27(8):2471. PMC9031790, F2
Automatic matches of the figure's words to Homo sapiens gene names (unchecked): ATF4, ATF6, XBP1
Automatic matches of the figure's words to Mus musculus gene names (unchecked): Atf4, Atf6, Xbp1

Caption: Endoplasmic reticulum stress pathway. The ER stress-associated unfolding protein accumulation stimulates UPR through sensor proteins such asIRE1, ATF-6, and PERK. The ER membrane contains three sensors that detect ER stress: PERK, ATF6, and IRE1. Grp78 dissociates from each of the unfolded proteins that accumulate in the ER lumen, prompting their stimulation. When PERK dimerizes and becomes autophosphorylated, its cytosolic kinase domain is activated, phosphorylating eIF2. Cap-dependent translation of ATF4 is enabled as a result of this suppression of overall protein synthesis. Grp78 dissociation induces ATF6 translocation to the Golgi, where it is translated by site 1 and site 2 proteases (S1P and S2P) into a functional transcription factor that activates XBP1 mRNA transcription. Grp78 dissociation from IRE1 causes IRE1 dimerization and autophosphorylation. When IRE1 is activated, its endoribonuclease activity causes un-spliced XBP1 mRNA to be processed, while its kinase site recruits TRAF2 and ASK1, causing JNK to be stimulated.
